Coenzyme A biosynthesis in Acinetobacter baumannii (strain AB307-0294)

Class: Cofactor biosynthesis

Sub-pathway: CoA from (R)-pantothenate
Step 1 of 5: Type III pantothenate kinase, gene coaX (ABBFA_002818), UniProt B7GZ77, EC 2.7.1.33
  (R)-pantothenate + ATP = (R)-4'-phosphopantothenate + ADP + H(+) [RHEA:16373]
  Cofactors: NH4(+), K(+)
  Location: Cytoplasm
  Function: Catalyzes the phosphorylation of pantothenate (Pan), the first step in CoA biosynthesis.
  Evidence for the pathway: by sequence model
